Organism: Staphylococcus haemolyticus (strain JCSC1435)

Sub-pathway: D-galactose 6-phosphate and beta-D-glucose from lactose 6-phosphate
Step 1 of 1: 6-phospho-beta-galactosidase, gene lacG (SH0848), UniProt Q4L868, EC 3.2.1.85
  a 6-phospho-beta-D-galactoside + H2O = D-galactose 6-phosphate + an alcohol [RHEA:24568]
  Evidence for the pathway: by sequence model

Pathway: lactose degradation (carbohydrate metabolism) in Staphylococcus haemolyticus (strain JCSC1435).
